Muc20 (MGI:MGI:2385039)
Organism: Mus musculus
Type: Gene Ontology causal activity model

Annotated activities:
- Muc20 has identical protein binding [sequence orthology: PMID 15314156]
- Muc20 acts causally upstream of or within positive regulation of MAPK cascade [physical interaction: PMID 15314156]
- Muc20 acts causally upstream of or within hepatocyte growth factor receptor signaling pathway [direct assay: PMID 15314156]
- Muc20 has protein binding; input Met [physical interaction: PMID 15314156]
Other statements:
- Muc20 (located in basal plasma membrane) [sequence orthology: PMID 15314156]